Organism: Lactococcus lactis subsp. cremoris (strain MG1363)

Member: Elongation factor P, gene efp (llmg_1880), UniProt A2RMC2
  Location: Cytoplasm
  Function: Involved in peptide bond synthesis. Stimulates efficient translation and peptide-bond synthesis on native or reconstituted 70S ribosomes in vitro. Probably functions indirectly by altering the affinity of the ribosome for aminoacyl-tRNA, thus increasing their reactivity as acceptors for peptidyl transferase.
  Evidence for the pathway: by sequence model

Pathway: polypeptide chain elongation (protein biosynthesis) in Lactococcus lactis subsp. cremoris (strain MG1363).
